Organism: Homo sapiens
Cofactors: Magnesium
EC: 1.5.1.15; 3.5.4.9
Copies in the complex: 2

## Reactions catalysed
10-Formyltetrahydrofolate + Hydrogen Ion <=> 5,10-Methenyltetrahydrofolic acid + Water
5,10-Methenyltetrahydrofolic acid + NADH <=> 5,10-Methylene-THF + NAD
5,10-Methylene-THF + NADP => 5,10-Methenyltetrahydrofolic acid + NADPH
5,10-Methenyltetrahydrofolic acid => 10-Formyltetrahydrofolate

Enzyme or complex: Bifunctional methylenetetrahydrofolate dehydrogenase/cyclohydrolase, mitochondrial (MTHFD2, UniProt P13995)